A compound

Properties
* Formula: (C7H9NO)2. H2SO4
* Exact mass: 344.1042
* Mol weight: 344.39

This compound is p-Methylaminophenol sulfate.
KEGG compound C11206

Cross-references
* CAS: 55-55-0
* PubChem: 13387
* ChEBI: 10631 55413
* NIKKAJI: J231.252B
